Transport, Mitochondrial in Homo sapiens
Subsystem of iAT_PLT_636, a genome-scale metabolic model of Homo sapiens. It holds 38 reactions and 9 genes.

reaction | equation | compartment | EC | gene rule | PMID
H2O transport  mitochondrial | H2O [cytosol] ⇌ H2O [mitochondria] | several | - | AQP8 | -
ADP/ATP transporter, mitochondrial | ADP [cytosol] + ATP [mitochondria] → ADP [mitochondria] + ATP [cytosol] | several | 2.7.4.6 | SLC25A4 or SLC25A5 or SLC25A6 | -
Acetyl-CoATransporter(mito/cytosol) | Acetyl-CoA [cytosol] → Acetyl-CoA [mitochondria] | several | - | - | -
5,6,7,8-Tetrahydrofolate transport, diffusion, mitochondrial | 5,6,7,8-Tetrahydrofolate [cytosol] ⇌ 5,6,7,8-Tetrahydrofolate [mitochondria] | several | - | - | -
Thiocyanate transport via diffusion (mitochondrial) | Thiocyanate [mitochondria] → Thiocyanate [cytosol] | several | - | - | -
Succinate transport  mitochondrial | Phosphate [mitochondria] + Succinate [cytosol] ⇌ Phosphate [cytosol] + Succinate [mitochondria] | several | - | SLC25A10 | -
Pyruvate mitochondrial transport via proton symport | H+ [cytosol] + Pyruvate [cytosol] ⇌ H+ [mitochondria] + Pyruvate [mitochondria] | several | - | SLC16A1 | -
Protoheme transport (mitochondria) | Protoheme [mitochondria] ⇌ Protoheme [cytosol] | several | - | - | -
L proline transport  mitochondrial | L-Proline [cytosol] ⇌ L-Proline [mitochondria] | several | - | - | -
CoA transporter  mitochondrial   irreversible | CoA [cytosol] ⇌ CoA [mitochondria] | several | - | SLC25A16 | -
Ornithine mitochondrial transport via proton antiport | H+ [cytosol] + Ornithine [mitochondria] ⇌ H+ [mitochondria] + Ornithine [cytosol] | several | - | SLC25A15 | -
Ornithine mitochondrial transport exchange with citruline | L-Citrulline [cytosol] + H+ [cytosol] + Ornithine [mitochondria] ⇌ L-Citrulline [mitochondria] + H+ [mitochondria] + Ornithine [cytosol] | several | - | SLC25A15 | -
Citrulline transport via diffusion, mitochondria | L-Citrulline [mitochondria] ⇌ L-Citrulline [cytosol] | several | - | SLC25A15 | -
CO2 transport  diffusion   mitochondrial | CO2 [cytosol] ⇌ CO2 [mitochondria] | several | - | - | -
O2 transport  diffusion | O2 [cytosol] ⇌ O2 [mitochondria] | several | - | - | -
Superoxide anion transport via diffusion (mitochondria) | Superoxide anion [cytosol] ⇌ Superoxide anion [mitochondria] | several | - | - | -
Fumarate transport, mitochondrial | Fumarate [cytosol] + Phosphate [mitochondria] ⇌ Fumarate [mitochondria] + Phosphate [cytosol] | several | - | SLC25A10 | -
Fumarate:thiosulfate antiport, mitochondrial | Fumarate [cytosol] + Thiosulfate [mitochondria] ⇌ Fumarate [mitochondria] + Thiosulfate [cytosol] | several | - | SLC25A10 | -
Fumarate:sulfite antiport, mitochondrial | Fumarate [cytosol] + Sulfite [mitochondria] ⇌ Fumarate [mitochondria] + Sulfite [cytosol] | several | - | SLC25A10 | -
Malate:sulfite antiport, mitochondrial | L-Malate [cytosol] + Sulfite [mitochondria] ⇌ L-Malate [mitochondria] + Sulfite [cytosol] | several | - | SLC25A10 | -
Malate transport  mitochondrial | L-Malate [cytosol] + Phosphate [mitochondria] ⇌ L-Malate [mitochondria] + Phosphate [cytosol] | several | - | SLC25A10 | -
Malate:thiosulfate antiport, mitochondrial | L-Malate [cytosol] + Thiosulfate [mitochondria] ⇌ L-Malate [mitochondria] + Thiosulfate [cytosol] | several | - | SLC25A10 | -
Dimethylglycine transport via diffusion (cytosol to mitochondria) | N,N-Dimethylglycine [cytosol] ⇌ N,N-Dimethylglycine [mitochondria] | several | - | - | -
Iron (II) transport | Fe2+ [cytosol] + H+ [cytosol] → Fe2+ [mitochondria] + H+ [mitochondria] | several | - | - | -
Formaldehyde transport via diffusion (mitochondrial) | Formaldehyde [mitochondria] ⇌ Formaldehyde [cytosol] | several | - | - | -
Cyanide transport via diffusion (mitochondrial) | Hydrogen cyanide [cytosol] ⇌ Hydrogen cyanide [mitochondria] | several | - | - | -
L carnitine transport out of mitochondria via diffusion | L-Carnitine [mitochondria] → L-Carnitine [cytosol] | several | - | SLC25A20 | -
L-glutamine transport via electroneutral transporter | L-Glutamine [cytosol] → L-Glutamine [mitochondria] | several | - | - | -
Beta-alanine transport, mitochondria | Beta-Alanine [cytosol] ⇌ Beta-Alanine [mitochondria] | several | - | - | -
L-asparagine transport, mitochondrial | L-Asparagine [cytosol] → L-Asparagine [mitochondria] | several | - | - | -
4-methyl-2-oxopentanoate mitochondrial transport  via proton symport | 4-Methyl-2-oxopentanoate [cytosol] + H+ [cytosol] → 4-Methyl-2-oxopentanoate [mitochondria] + H+ [mitochondria] | several | - | - | -
4 aminobutanoate mitochondrial transport via diffusion | 4-Aminobutanoate [cytosol] ⇌ 4-Aminobutanoate [mitochondria] | several | - | - | -
3-Methyl-2-oxopentanoate mitochondrial transport via proton symport | (S)-3-Methyl-2-oxopentanoate [cytosol] + H+ [cytosol] → (S)-3-Methyl-2-oxopentanoate [mitochondria] + H+ [mitochondria] | several | - | - | -
3-methyl-2-oxobutanoate mitochondrial transport via proton symport | 3-Methyl-2-oxobutanoate [cytosol] + H+ [cytosol] → 3-Methyl-2-oxobutanoate [mitochondria] + H+ [mitochondria] | several | - | - | -
Lysine mitochondrial transport via ornithine carrier | H+ [mitochondria] + L-Lysine [cytosol] ⇌ H+ [cytosol] + L-Lysine [mitochondria] | several | - | SLC25A15 | -
Hydrogen peroxide transport via diffusion, mitochondria | Hydrogen peroxide [cytosol] ⇌ Hydrogen peroxide [mitochondria] | several | - | - | -
7-glutamyl-10FTHF transport, mitochondrial | 10-formyltetrahydrofolate-[Glu](7) [mitochondria] → 10-formyltetrahydrofolate-[Glu](7) [cytosol] | several | - | - | -
6-glutamyl-10FTHF transport, mitochondrial | 10-formyltetrahydrofolate-[Glu](6) [mitochondria] → 10-formyltetrahydrofolate-[Glu](6) [cytosol] | several | - | - | -